MNXR113967: tRNA-2-methylthio-N(6)-dimethylallyladenosine synthase

Reaction: 5'-deoxyadenosine (MNXM1103313) + 2-Thio-N6-dimethylallyladenine in tRNA (MNXM147740) + L-methionine (MNXM738804) = S-adenosyl-L-methionine (MNXM1363767) + Sulfur donor (MNXM4111) + tRNA containing 6-isopentenyladenosine (MNXM741487)
Not balanced or not checked.
Compounds:
- 5'-deoxyadenosine (MNXM1103313; chebi:17319), C10H13N5O3, charge 0, SMILES C[C@H]1O[C@@H](N2C=NC3=C2N=CN=C3N)[C@H](O)[C@@H]1O
- 2-Thio-N6-dimethylallyladenine in tRNA (MNXM147740; keggC:C20755), C25H38N5O19P3S*2, charge 0, SMILES [*][C@@H]1O[C@H](COP(=O)(O)O[C@H]2[C@@H](O)[C@H](N3C=NC4=C(NCC=C(C)C)N=C(S)N=C43)O[C@@H]2COP(=O)(O)O[C@H]2[C@@H](O)[C@H]([*])O[C@@H]2COP(=O)(O)O)[C@@H](O)[C@H]1O
- L-methionine (MNXM738804; chebi:57844), C5H11NO2S, charge 0, SMILES CSCC[C@H]([NH3+])C(=O)[O-]
- S-adenosyl-L-methionine (MNXM1363767; chebi:59789), C15H23N6O5S, charge 1, SMILES C[S+](CC[C@H]([NH3+])C(=O)[O-])C[C@H]1O[C@@H](N2C=NC3=C2N=CN=C3N)[C@H](O)[C@@H]1O
- Sulfur donor (MNXM4111; chebi:80867)
- tRNA containing 6-isopentenyladenosine (MNXM741487; keggC:C04432), C25H38N5O19P3*2, charge 0, SMILES [*][C@@H]1O[C@H](COP(=O)(O)O[C@H]2[C@@H](O)[C@H](N3C=NC4=C(NCC=C(C)C)N=CN=C43)O[C@@H]2COP(=O)(O)O[C@H]2[C@@H](O)[C@H]([*])O[C@@H]2COP(=O)(O)O)[C@@H](O)[C@H]1O
EC numbers: 2.8.4.3 (tRNA-2-methylthio-N(6)-dimethylallyladenosine synthase)

The same reaction in each source database:
- KEGG R10646: tRNA containing 6-isopentenyladenosine + Sulfur donor + S-Adenosyl-L-methionine <=> 2-Thio-N6-dimethylallyladenine in tRNA + L-Methionine + 5'-Deoxyadenosine
